Organism: Mycobacterium tuberculosis (strain ATCC 25618 / H37Rv)

Sub-pathway: CoA from (R)-pantothenate
Step 1 of 5: Pantothenate kinase, gene coaA (Rv1092c), UniProt P9WPA7, EC 2.7.1.33
  (R)-pantothenate + ATP = (R)-4'-phosphopantothenate + ADP + H(+) [RHEA:16373]
  Location: Cytoplasm
Step 1 of 5: Type III pantothenate kinase, gene coaX (Rv3600c), UniProt P9WPA1, EC 2.7.1.33
  (R)-pantothenate + ATP = (R)-4'-phosphopantothenate + ADP + H(+) [RHEA:16373]
  Cofactors: NH4(+), K(+)
  Location: Cytoplasm
  Evidence for the pathway: by sequence model
Step 2 of 5: Coenzyme A biosynthesis bifunctional protein CoaBC, gene coaBC (Rv1391), UniProt P9WNZ1, EC 4.1.1.36, 6.3.2.5
  N-[(R)-4-phosphopantothenoyl]-L-cysteine + H(+) = (R)-4'-phosphopantetheine + CO2 [RHEA:16793]
  (R)-4'-phosphopantothenate + L-cysteine + CTP = N-[(R)-4-phosphopantothenoyl]-L-cysteine + CMP + diphosphate + H(+) [RHEA:19397]
  Cofactors: Mg(2+), FMN
  Regulation: Inhibited by coenzyme A (CoA) and CoA thioesthers (PubMed:33420031). Two related chemical scaffolds that potently inhibit the activity of the CoaB moiety of CoaBC through a cryptic allosteric site that sits in the dimer interface region of the CoaB enzyme were identified (PubMed:33420031).
  Function: Catalyzes two sequential steps in the biosynthesis of coenzyme A. In the first step cysteine is conjugated to 4'-phosphopantothenate to form 4-phosphopantothenoylcysteine. In the second step the latter compound is decarboxylated to form 4'-phosphopantotheine (By similarity). Required for growth and persistence in mice (PubMed:27676316).
  Evidence for the pathway: by sequence model
Step 3 of 5: Coenzyme A biosynthesis bifunctional protein CoaBC, gene coaBC (Rv1391), UniProt P9WNZ1, EC 4.1.1.36, 6.3.2.5
  N-[(R)-4-phosphopantothenoyl]-L-cysteine + H(+) = (R)-4'-phosphopantetheine + CO2 [RHEA:16793]
  (R)-4'-phosphopantothenate + L-cysteine + CTP = N-[(R)-4-phosphopantothenoyl]-L-cysteine + CMP + diphosphate + H(+) [RHEA:19397]
  Cofactors: Mg(2+), FMN
  Regulation: Inhibited by coenzyme A (CoA) and CoA thioesthers (PubMed:33420031). Two related chemical scaffolds that potently inhibit the activity of the CoaB moiety of CoaBC through a cryptic allosteric site that sits in the dimer interface region of the CoaB enzyme were identified (PubMed:33420031).
  Evidence for the pathway: by sequence model
Step 4 of 5: Phosphopantetheine adenylyltransferase, gene coaD (Rv2965c), UniProt P9WPA5, EC 2.7.7.3
  (R)-4'-phosphopantetheine + ATP + H(+) = 3'-dephospho-CoA + diphosphate [RHEA:19801] PMID:20851704
  Cofactors: Mg(2+)
  Regulation: Regulated by Coenzyme A (CoA) through feedback inhibition.
  Location: Cytoplasm
  Function: Reversibly transfers an adenylyl group from ATP to 4'-phosphopantetheine, yielding dephospho-CoA (dPCoA) and pyrophosphate.
  Evidence for the pathway: by sequence model
Step 5 of 5: Dephospho-CoA kinase, gene coaE (Rv1631), UniProt P9WPA3, EC 2.7.1.24
  3'-dephospho-CoA + ATP => ADP + CoA + H(+) [RHEA:18245] PMID:19876400, PMID:21264299
  Regulation: Inhibited by CTP (PubMed:19876400, PubMed:21731728). CTP strongly binds the enzyme at a site overlapping that of the leading substrate, dephosphocoenzyme A. Binding of CTP probably prevents interaction with dephosphocoenzyme A and oligomeric transformation to the active form, which limits the catalytic efficiency of the enzyme (PubMed:21731728).
  Location: Cytoplasm
  Evidence for the pathway: curator inference (PMID:19876400)

Pathway: coenzyme A biosynthesis (cofactor biosynthesis) in Mycobacterium tuberculosis (strain ATCC 25618 / H37Rv).
